GABRE (Homo sapiens): relations recorded in Comparative Toxicogenomics Database
This database curates links between chemicals and genes. Its gene-to-gene pairs are inferred by rule, often only because both genes are linked to the same chemical, so the cited papers may not show a direct effect.

GABRE has its expression controlled by INS [PMID 28628672]; PPARA [PMID 19710929]; TGFB1 [PMID 30165855].
GABRE has its state changed by ABAT; ESR1 [PMID 19211896]; GAD1 [PMID 9634146, 11875278, 12376704, 15368530, 15571623]; SLC6A1 [PMID 15981712, 21748804, 28621878]; SLC6A11 [PMID 21748804]; SLC6A13 [PMID 21748804].
GABRE is affected by (-)-epigallocatechin 3-gallate [PMID 22079256]; 17beta-estradiol [PMID 16000229, 20660070, 30165855]; 2,2',5,5'-tetrachlorobiphenyl [PMID 36804509]; 2,3,7,8-tetrachlorodibenzodioxine [PMID 12377990, 32109520]; 3-isobutyl-1-methyl-7H-xanthine [PMID 28628672]; 4,4'-sulfonyldiphenol [PMID 28628672]; Arsenic Trioxide [PMID 22521957]; Lactic Acid [PMID 30851411]; N(alpha)-methyl-L-tryptophan [PMID 31054353]; Silver [PMID 26014281]; Zinc deficiency [PMID 18593933]; aflatoxin B1 [PMID 21641981, 27153756, 30157460]; aristolochic acid A [PMID 33212167]; azathioprine [PMID 22623647]; benzo[a]pyrene [PMID 20106945, 21632981, 26238291, 27901495]; bisphenol A [PMID 26950200, 30903817, 31601247]; butanal [PMID 26079696]; chromium(6+) [PMID 30690063]; cisplatin [PMID 27392435]; copper(II) chloride [PMID 17211630]; copper(II) sulfate [PMID 19549813]; cyclosporin A [PMID 20106945, 27989131]; dexamethasone [PMID 25047013, 28628672]; dicrotophos [PMID 28302478]; etomidate [PMID 10049148].
GABRE is affected by fulvestrant [PMID 31601247]; gamma-aminobutyric acid; genistein [PMID 26865667]; indometacin [PMID 28628672]; pentobarbital [PMID 10049148]; pirinixic acid [PMID 19710929]; polychlorobiphenyl [PMID 21334430]; potassium chromate [PMID 22079256, 22714537]; progesterone [PMID 20660070]; propofol [PMID 10049148]; quercetin [PMID 21632981]; testosterone [PMID 33359661].
GABRE is in a complex with GABRA1; GABRB1.